Heterotrimeric GTP-binding protein coupled receptor signaling pathway (through G alpha i, adenylate cyclase and cAMP) ( GPCR signaling (G alpha i) ) (part 4 of 13)
Source: INOH, through Pathway Commons. Organism: Homo sapiens.
The pairs below are inferred automatically from reactions and complexes. Any citations are for those, not for the pair itself. Where INOH names a whole class, such as kinases, every member is listed, tested or not.

Network:
- Found in complexes with one another: CXCR2, WNT7A [PMID 14734786].
- Found in complexes with one another: CXCR2, WNT7B [PMID 14734786].
- Found in complexes with one another: CXCR2, WNT8A [PMID 14734786].
- Found in complexes with one another: CXCR2, WNT8B [PMID 14734786].
- Found in complexes with one another: CXCR2, WNT9A [PMID 14734786].
- Found in complexes with one another: CXCR2, WNT9B [PMID 14734786].
- Found in complexes with one another: DRD1, GNAI1, GNB3, GNGT2 [PMID 14734786].
- Found in complexes with one another: DRD1, GNAI2, GNB5 [PMID 14734786].
- Found in complexes with one another: AGT, DRD1 [PMID 14734786].
- Found in complexes with one another: AREG, DRD1 [PMID 14734786].
- Found in complexes with one another: AVP, DRD1 [PMID 14734786].
- Found in complexes with one another: BDNF, DRD1 [PMID 14734786].
- Found in complexes with one another: BMP10, DRD1 [PMID 14734786].
- Found in complexes with one another: BMP15, DRD1 [PMID 14734786].
- Found in complexes with one another: BMP2, DRD1 [PMID 14734786].
- Found in complexes with one another: BMP3, DRD1 [PMID 14734786].
- Found in complexes with one another: BMP4, DRD1 [PMID 14734786].
- Found in complexes with one another: BMP5, DRD1 [PMID 14734786].
- Found in complexes with one another: BMP6, DRD1 [PMID 14734786].
- Found in complexes with one another: BMP7, DRD1 [PMID 14734786].
- Found in complexes with one another: BMP8B, DRD1 [PMID 14734786].
- Found in complexes with one another: BTC, DRD1 [PMID 14734786].
- Found in complexes with one another: CALCA, DRD1 [PMID 14734786].
- Found in complexes with one another: CALCB, DRD1 [PMID 14734786].
- Found in complexes with one another: CCK, DRD1 [PMID 14734786].
- Found in complexes with one another: CD40LG, DRD1 [PMID 14734786].
- Found in complexes with one another: CD80, DRD1 [PMID 14734786].
- Found in complexes with one another: CD86, DRD1 [PMID 14734786].
- Found in complexes with one another: CGA, DRD1 [PMID 14734786].
- Found in complexes with one another: CRH, DRD1 [PMID 14734786].
- Found in complexes with one another: CSF2, DRD1 [PMID 14734786].
- Found in complexes with one another: CSF3, DRD1 [PMID 14734786].
- Found in complexes with one another: CXCL8, DRD1 [PMID 14734786].
- Found in complexes with one another: DBI, DRD1 [PMID 14734786].
- Found in complexes with one another: DHH, DRD1 [PMID 14734786].
- Found in complexes with one another: DLL1, DRD1 [PMID 14734786].
- Found in complexes with one another: DLL3, DRD1 [PMID 14734786].
- Found in complexes with one another: DLL4, DRD1 [PMID 14734786].
- Found in complexes with one another: DRD1, EDN1 [PMID 14734786].
- Found in complexes with one another: DRD1, EDN2 [PMID 14734786].
- Found in complexes with one another: DRD1, EDN3 [PMID 14734786].
- Found in complexes with one another: DRD1, EGF [PMID 14734786].
- Found in complexes with one another: DRD1, EPO [PMID 14734786].
- Found in complexes with one another: DRD1, EREG [PMID 14734786].
- Found in complexes with one another: DRD1, FASLG [PMID 14734786].
- Found in complexes with one another: DRD1, FGF1 [PMID 14734786].
- Found in complexes with one another: DRD1, FGF10 [PMID 14734786].
- Found in complexes with one another: DRD1, FGF11 [PMID 14734786].
- Found in complexes with one another: DRD1, FGF13 [PMID 14734786].
- Found in complexes with one another: DRD1, FGF14 [PMID 14734786].
- Found in complexes with one another: DRD1, FGF16 [PMID 14734786].
- Found in complexes with one another: DRD1, FGF17 [PMID 14734786].
- Found in complexes with one another: DRD1, FGF18 [PMID 14734786].
- Found in complexes with one another: DRD1, FGF19 [PMID 14734786].
- Found in complexes with one another: DRD1, FGF2 [PMID 14734786].
- Found in complexes with one another: DRD1, FGF20 [PMID 14734786].
- Found in complexes with one another: DRD1, FGF21 [PMID 14734786].
- Found in complexes with one another: DRD1, FGF22 [PMID 14734786].
- Found in complexes with one another: DRD1, FGF23 [PMID 14734786].
- Found in complexes with one another: DRD1, FGF3 [PMID 14734786].
- Found in complexes with one another: DRD1, FGF4 [PMID 14734786].
- Found in complexes with one another: DRD1, FGF5 [PMID 14734786].
- Found in complexes with one another: DRD1, FGF6 [PMID 14734786].
- Found in complexes with one another: DRD1, FGF7 [PMID 14734786].
- Found in complexes with one another: DRD1, FGF8 [PMID 14734786].
- Found in complexes with one another: DRD1, FGF9 [PMID 14734786].
- Found in complexes with one another: DRD1, FSHB [PMID 14734786].
- Found in complexes with one another: DRD1, GAL [PMID 14734786].
- Found in complexes with one another: DRD1, GAST [PMID 14734786].
- Found in complexes with one another: DRD1, GCG [PMID 14734786].
- Found in complexes with one another: DRD1, GDF10 [PMID 14734786].
- Found in complexes with one another: DRD1, GDF11 [PMID 14734786].
- Found in complexes with one another: DRD1, GDF2 [PMID 14734786].
- Found in complexes with one another: DRD1, GDF3 [PMID 14734786].
- Found in complexes with one another: DRD1, GDF5 [PMID 14734786].
- Found in complexes with one another: DRD1, GDF6 [PMID 14734786].
- Found in complexes with one another: DRD1, GDF7 [PMID 14734786].
- Found in complexes with one another: DRD1, GDF9 [PMID 14734786].
- Found in complexes with one another: DRD1, GDNF [PMID 14734786].
- Found in complexes with one another: DRD1, GH1 [PMID 14734786].
- Found in complexes with one another: DRD1, GHRH [PMID 14734786].
- Found in complexes with one another: DRD1, GIP [PMID 14734786].
- Found in complexes with one another: DRD1, GNRH1 [PMID 14734786].
- Found in complexes with one another: DRD1, GRP [PMID 14734786].
- Found in complexes with one another: DRD1, HBEGF [PMID 14734786].
- Found in complexes with one another: DRD1, HGF [PMID 14734786].
- Found in complexes with one another: DRD1, IFNA1 [PMID 14734786].
- Found in complexes with one another: DRD1, IFNA10 [PMID 14734786].
- Found in complexes with one another: DRD1, IFNA13 [PMID 14734786].
- Found in complexes with one another: DRD1, IFNA14 [PMID 14734786].
- Found in complexes with one another: DRD1, IFNA16 [PMID 14734786].
- Found in complexes with one another: DRD1, IFNA17 [PMID 14734786].
- Found in complexes with one another: DRD1, IFNA2 [PMID 14734786].
- Found in complexes with one another: DRD1, IFNA21 [PMID 14734786].
- Found in complexes with one another: DRD1, IFNA4 [PMID 14734786].
- Found in complexes with one another: DRD1, IFNA5 [PMID 14734786].
- Found in complexes with one another: DRD1, IFNA6 [PMID 14734786].
- Found in complexes with one another: DRD1, IFNA7 [PMID 14734786].
- Found in complexes with one another: DRD1, IFNA8 [PMID 14734786].
- Found in complexes with one another: DRD1, IFNB1 [PMID 14734786].
- Found in complexes with one another: DRD1, IFNG [PMID 14734786].
- Found in complexes with one another: DRD1, IFNW1 [PMID 14734786].
- Found in complexes with one another: DRD1, IGF1 [PMID 14734786].
- Found in complexes with one another: DRD1, IGF2 [PMID 14734786].
- Found in complexes with one another: DRD1, IHH [PMID 14734786].
- Found in complexes with one another: DRD1, IL10 [PMID 14734786].
- Found in complexes with one another: DRD1, IL11 [PMID 14734786].
- Found in complexes with one another: DRD1, IL12A [PMID 14734786].
- Found in complexes with one another: DRD1, IL12B [PMID 14734786].
- Found in complexes with one another: DRD1, IL13 [PMID 14734786].
- Found in complexes with one another: DRD1, IL15 [PMID 14734786].
- Found in complexes with one another: DRD1, IL16 [PMID 14734786].
- Found in complexes with one another: DRD1, IL17A [PMID 14734786].
- Found in complexes with one another: DRD1, IL18 [PMID 14734786].
- Found in complexes with one another: DRD1, IL1A [PMID 14734786].
- Found in complexes with one another: DRD1, IL1B [PMID 14734786].
- Found in complexes with one another: DRD1, IL3 [PMID 14734786].
- Found in complexes with one another: DRD1, IL4 [PMID 14734786].
- Found in complexes with one another: DRD1, IL5 [PMID 14734786].
- Found in complexes with one another: DRD1, IL6 [PMID 14734786].
- Found in complexes with one another: DRD1, IL7 [PMID 14734786].
- Found in complexes with one another: DRD1, IL9 [PMID 14734786].
- Found in complexes with one another: DRD1, INHA [PMID 14734786].
- Found in complexes with one another: DRD1, INHBA [PMID 14734786].
- Found in complexes with one another: DRD1, INHBB [PMID 14734786].
- Found in complexes with one another: DRD1, INHBC [PMID 14734786].
- Found in complexes with one another: DRD1, INHBE [PMID 14734786].
- Found in complexes with one another: DRD1, INS [PMID 14734786].
- Found in complexes with one another: DRD1, JAG1 [PMID 14734786].
- Found in complexes with one another: DRD1, JAG2 [PMID 14734786].
- Found in complexes with one another: DRD1, KITLG [PMID 14734786].
- Found in complexes with one another: DRD1, KNG1 [PMID 14734786].
- Found in complexes with one another: DRD1, LEP [PMID 14734786].
- Found in complexes with one another: DRD1, LHB [PMID 14734786].
- Found in complexes with one another: DRD1, LIF [PMID 14734786].
- Found in complexes with one another: DRD1, LTA [PMID 14734786].
- Found in complexes with one another: DRD1, MLN [PMID 14734786].
- Found in complexes with one another: DRD1, MSTN [PMID 14734786].
- Found in complexes with one another: DRD1, NDP [PMID 14734786].
- Found in complexes with one another: DRD1, NGF [PMID 14734786].
- Found in complexes with one another: DRD1, NODAL [PMID 14734786].
- Found in complexes with one another: DRD1, NPPA [PMID 14734786].
- Found in complexes with one another: DRD1, NPY [PMID 14734786].
- Found in complexes with one another: DRD1, NRG1 [PMID 14734786].
- Found in complexes with one another: DRD1, NRG2 [PMID 14734786].
- Found in complexes with one another: DRD1, NRG3 [PMID 14734786].
- Found in complexes with one another: DRD1, NRG4 [PMID 14734786].
- Found in complexes with one another: DRD1, NTF3 [PMID 14734786].
- Found in complexes with one another: DRD1, NTF4 [PMID 14734786].
- Found in complexes with one another: DRD1, OXT [PMID 14734786].
- Found in complexes with one another: DRD1, PDGFA [PMID 14734786].
- Found in complexes with one another: DRD1, PDGFB [PMID 14734786].
- Found in complexes with one another: DRD1, POMC [PMID 14734786].
- Found in complexes with one another: DRD1, PPY [PMID 14734786].
- Found in complexes with one another: DRD1, PRL [PMID 14734786].
- Found in complexes with one another: DRD1, PRLH [PMID 14734786].
- Found in complexes with one another: DRD1, PYY [PMID 14734786].
- Found in complexes with one another: DRD1, SCT [PMID 14734786].
- Found in complexes with one another: DRD1, SHH [PMID 14734786].
- Found in complexes with one another: DRD1, SST [PMID 14734786].
- Found in complexes with one another: DRD1, TAC1 [PMID 14734786].
- Found in complexes with one another: DRD1, TAC3 [PMID 14734786].
- Found in complexes with one another: DRD1, TGFA [PMID 14734786].
- Found in complexes with one another: DRD1, TGFB1 [PMID 14734786].
- Found in complexes with one another: DRD1, TGFB2 [PMID 14734786].
- Found in complexes with one another: DRD1, TGFB3 [PMID 14734786].
- Found in complexes with one another: DRD1, THPO [PMID 14734786].
- Found in complexes with one another: DRD1, TNF [PMID 14734786].
- Found in complexes with one another: DRD1, TNFSF10 [PMID 14734786].
- Found in complexes with one another: DRD1, TRH [PMID 14734786].
- Found in complexes with one another: DRD1, TSHB [PMID 14734786].
- Found in complexes with one another: DRD1, TXLNA [PMID 14734786].
- Found in complexes with one another: DRD1, VEGFA [PMID 14734786].
- Found in complexes with one another: DRD1, VEGFB [PMID 14734786].
- Found in complexes with one another: DRD1, VEGFC [PMID 14734786].
- Found in complexes with one another: DRD1, VEGFD [PMID 14734786].
- Found in complexes with one another: DRD1, VIP [PMID 14734786].
- Found in complexes with one another: DRD1, WNT1 [PMID 14734786].
- Found in complexes with one another: DRD1, WNT10A [PMID 14734786].
- Found in complexes with one another: DRD1, WNT10B [PMID 14734786].
- Found in complexes with one another: DRD1, WNT11 [PMID 14734786].
- Found in complexes with one another: DRD1, WNT16 [PMID 14734786].
- Found in complexes with one another: DRD1, WNT2 [PMID 14734786].
- Found in complexes with one another: DRD1, WNT2B [PMID 14734786].
- Found in complexes with one another: DRD1, WNT3 [PMID 14734786].
- Found in complexes with one another: DRD1, WNT3A [PMID 14734786].
- Found in complexes with one another: DRD1, WNT4 [PMID 14734786].
- Found in complexes with one another: DRD1, WNT5A [PMID 14734786].
- Found in complexes with one another: DRD1, WNT5B [PMID 14734786].
- Found in complexes with one another: DRD1, WNT6 [PMID 14734786].
- Found in complexes with one another: DRD1, WNT7A [PMID 14734786].
- Found in complexes with one another: DRD1, WNT7B [PMID 14734786].
- Found in complexes with one another: DRD1, WNT8A [PMID 14734786].
- Found in complexes with one another: DRD1, WNT8B [PMID 14734786].
- Found in complexes with one another: DRD1, WNT9A [PMID 14734786].
- Found in complexes with one another: DRD1, WNT9B [PMID 14734786].
- Found in complexes with one another: DRD2, GNAI1, GNB3, GNGT2 [PMID 14734786].
- Found in complexes with one another: DRD2, GNAI2, GNB5 [PMID 14734786].
- Found in complexes with one another: AGT, DRD2 [PMID 14734786].
- Found in complexes with one another: AREG, DRD2 [PMID 14734786].
- Found in complexes with one another: AVP, DRD2 [PMID 14734786].
- Found in complexes with one another: BDNF, DRD2 [PMID 14734786].
- Found in complexes with one another: BMP10, DRD2 [PMID 14734786].
- Found in complexes with one another: BMP15, DRD2 [PMID 14734786].
- Found in complexes with one another: BMP2, DRD2 [PMID 14734786].
- Found in complexes with one another: BMP3, DRD2 [PMID 14734786].
- Found in complexes with one another: BMP4, DRD2 [PMID 14734786].
- Found in complexes with one another: BMP5, DRD2 [PMID 14734786].
- Found in complexes with one another: BMP6, DRD2 [PMID 14734786].
- Found in complexes with one another: BMP7, DRD2 [PMID 14734786].
- Found in complexes with one another: BMP8B, DRD2 [PMID 14734786].
- Found in complexes with one another: BTC, DRD2 [PMID 14734786].
- Found in complexes with one another: CALCA, DRD2 [PMID 14734786].
- Found in complexes with one another: CALCB, DRD2 [PMID 14734786].
- Found in complexes with one another: CCK, DRD2 [PMID 14734786].
- Found in complexes with one another: CD40LG, DRD2 [PMID 14734786].
- Found in complexes with one another: CD80, DRD2 [PMID 14734786].
- Found in complexes with one another: CD86, DRD2 [PMID 14734786].
- Found in complexes with one another: CGA, DRD2 [PMID 14734786].
- Found in complexes with one another: CRH, DRD2 [PMID 14734786].
- Found in complexes with one another: CSF2, DRD2 [PMID 14734786].
- Found in complexes with one another: CSF3, DRD2 [PMID 14734786].
- Found in complexes with one another: CXCL8, DRD2 [PMID 14734786].
- Found in complexes with one another: DBI, DRD2 [PMID 14734786].
- Found in complexes with one another: DHH, DRD2 [PMID 14734786].
- Found in complexes with one another: DLL1, DRD2 [PMID 14734786].
- Found in complexes with one another: DLL3, DRD2 [PMID 14734786].
- Found in complexes with one another: DLL4, DRD2 [PMID 14734786].
- Found in complexes with one another: DRD2, EDN1 [PMID 14734786].
- Found in complexes with one another: DRD2, EDN2 [PMID 14734786].
- Found in complexes with one another: DRD2, EDN3 [PMID 14734786].
- Found in complexes with one another: DRD2, EGF [PMID 14734786].
- Found in complexes with one another: DRD2, EPO [PMID 14734786].
- Found in complexes with one another: DRD2, EREG [PMID 14734786].
- Found in complexes with one another: DRD2, FASLG [PMID 14734786].
- Found in complexes with one another: DRD2, FGF1 [PMID 14734786].
- Found in complexes with one another: DRD2, FGF10 [PMID 14734786].
- Found in complexes with one another: DRD2, FGF11 [PMID 14734786].
- Found in complexes with one another: DRD2, FGF13 [PMID 14734786].
- Found in complexes with one another: DRD2, FGF14 [PMID 14734786].
- Found in complexes with one another: DRD2, FGF16 [PMID 14734786].
- Found in complexes with one another: DRD2, FGF17 [PMID 14734786].
- Found in complexes with one another: DRD2, FGF18 [PMID 14734786].
- Found in complexes with one another: DRD2, FGF19 [PMID 14734786].
- Found in complexes with one another: DRD2, FGF2 [PMID 14734786].
- Found in complexes with one another: DRD2, FGF20 [PMID 14734786].
- Found in complexes with one another: DRD2, FGF21 [PMID 14734786].
- Found in complexes with one another: DRD2, FGF22 [PMID 14734786].
- Found in complexes with one another: DRD2, FGF23 [PMID 14734786].
- Found in complexes with one another: DRD2, FGF3 [PMID 14734786].
- Found in complexes with one another: DRD2, FGF4 [PMID 14734786].
- Found in complexes with one another: DRD2, FGF5 [PMID 14734786].
- Found in complexes with one another: DRD2, FGF6 [PMID 14734786].
- Found in complexes with one another: DRD2, FGF7 [PMID 14734786].
- Found in complexes with one another: DRD2, FGF8 [PMID 14734786].
- Found in complexes with one another: DRD2, FGF9 [PMID 14734786].
- Found in complexes with one another: DRD2, FSHB [PMID 14734786].
- Found in complexes with one another: DRD2, GAL [PMID 14734786].
- Found in complexes with one another: DRD2, GAST [PMID 14734786].
- Found in complexes with one another: DRD2, GCG [PMID 14734786].
- Found in complexes with one another: DRD2, GDF10 [PMID 14734786].
- Found in complexes with one another: DRD2, GDF11 [PMID 14734786].
- Found in complexes with one another: DRD2, GDF2 [PMID 14734786].
- Found in complexes with one another: DRD2, GDF3 [PMID 14734786].
- Found in complexes with one another: DRD2, GDF5 [PMID 14734786].
- Found in complexes with one another: DRD2, GDF6 [PMID 14734786].
- Found in complexes with one another: DRD2, GDF7 [PMID 14734786].
- Found in complexes with one another: DRD2, GDF9 [PMID 14734786].
- Found in complexes with one another: DRD2, GDNF [PMID 14734786].
- Found in complexes with one another: DRD2, GH1 [PMID 14734786].
- Found in complexes with one another: DRD2, GHRH [PMID 14734786].
- Found in complexes with one another: DRD2, GIP [PMID 14734786].
- Found in complexes with one another: DRD2, GNRH1 [PMID 14734786].
- Found in complexes with one another: DRD2, GRP [PMID 14734786].
- Found in complexes with one another: DRD2, HBEGF [PMID 14734786].
- Found in complexes with one another: DRD2, HGF [PMID 14734786].
- Found in complexes with one another: DRD2, IFNA1 [PMID 14734786].
- Found in complexes with one another: DRD2, IFNA10 [PMID 14734786].
- Found in complexes with one another: DRD2, IFNA13 [PMID 14734786].
- Found in complexes with one another: DRD2, IFNA14 [PMID 14734786].
- Found in complexes with one another: DRD2, IFNA16 [PMID 14734786].
- Found in complexes with one another: DRD2, IFNA17 [PMID 14734786].
- Found in complexes with one another: DRD2, IFNA2 [PMID 14734786].
- Found in complexes with one another: DRD2, IFNA21 [PMID 14734786].
- Found in complexes with one another: DRD2, IFNA4 [PMID 14734786].
- Found in complexes with one another: DRD2, IFNA5 [PMID 14734786].
- Found in complexes with one another: DRD2, IFNA6 [PMID 14734786].
- Found in complexes with one another: DRD2, IFNA7 [PMID 14734786].
- Found in complexes with one another: DRD2, IFNA8 [PMID 14734786].
- Found in complexes with one another: DRD2, IFNB1 [PMID 14734786].
- Found in complexes with one another: DRD2, IFNG [PMID 14734786].
- Found in complexes with one another: DRD2, IFNW1 [PMID 14734786].
- Found in complexes with one another: DRD2, IGF1 [PMID 14734786].
- Found in complexes with one another: DRD2, IGF2 [PMID 14734786].
- Found in complexes with one another: DRD2, IHH [PMID 14734786].
- Found in complexes with one another: DRD2, IL10 [PMID 14734786].
- Found in complexes with one another: DRD2, IL11 [PMID 14734786].
- Found in complexes with one another: DRD2, IL12A [PMID 14734786].
- Found in complexes with one another: DRD2, IL12B [PMID 14734786].
- Found in complexes with one another: DRD2, IL13 [PMID 14734786].
- Found in complexes with one another: DRD2, IL15 [PMID 14734786].
- Found in complexes with one another: DRD2, IL16 [PMID 14734786].
- Found in complexes with one another: DRD2, IL17A [PMID 14734786].
- Found in complexes with one another: DRD2, IL18 [PMID 14734786].
- Found in complexes with one another: DRD2, IL1A [PMID 14734786].
- Found in complexes with one another: DRD2, IL1B [PMID 14734786].
- Found in complexes with one another: DRD2, IL3 [PMID 14734786].
- Found in complexes with one another: DRD2, IL4 [PMID 14734786].
- Found in complexes with one another: DRD2, IL5 [PMID 14734786].
- Found in complexes with one another: DRD2, IL6 [PMID 14734786].
- Found in complexes with one another: DRD2, IL7 [PMID 14734786].
- Found in complexes with one another: DRD2, IL9 [PMID 14734786].
- Found in complexes with one another: DRD2, INHA [PMID 14734786].
- Found in complexes with one another: DRD2, INHBA [PMID 14734786].
- Found in complexes with one another: DRD2, INHBB [PMID 14734786].
- Found in complexes with one another: DRD2, INHBC [PMID 14734786].
- Found in complexes with one another: DRD2, INHBE [PMID 14734786].
- Found in complexes with one another: DRD2, INS [PMID 14734786].
- Found in complexes with one another: DRD2, JAG1 [PMID 14734786].
- Found in complexes with one another: DRD2, JAG2 [PMID 14734786].
- Found in complexes with one another: DRD2, KITLG [PMID 14734786].
- Found in complexes with one another: DRD2, KNG1 [PMID 14734786].
- Found in complexes with one another: DRD2, LEP [PMID 14734786].
- Found in complexes with one another: DRD2, LHB [PMID 14734786].
- Found in complexes with one another: DRD2, LIF [PMID 14734786].
- Found in complexes with one another: DRD2, LTA [PMID 14734786].
- Found in complexes with one another: DRD2, MLN [PMID 14734786].
- Found in complexes with one another: DRD2, MSTN [PMID 14734786].
- Found in complexes with one another: DRD2, NDP [PMID 14734786].
- Found in complexes with one another: DRD2, NGF [PMID 14734786].
- Found in complexes with one another: DRD2, NODAL [PMID 14734786].
- Found in complexes with one another: DRD2, NPPA [PMID 14734786].
- Found in complexes with one another: DRD2, NPY [PMID 14734786].
- Found in complexes with one another: DRD2, NRG1 [PMID 14734786].
- Found in complexes with one another: DRD2, NRG2 [PMID 14734786].
- Found in complexes with one another: DRD2, NRG3 [PMID 14734786].
- Found in complexes with one another: DRD2, NRG4 [PMID 14734786].
- Found in complexes with one another: DRD2, NTF3 [PMID 14734786].
- Found in complexes with one another: DRD2, NTF4 [PMID 14734786].
- Found in complexes with one another: DRD2, OXT [PMID 14734786].
- Found in complexes with one another: DRD2, PDGFA [PMID 14734786].
- Found in complexes with one another: DRD2, PDGFB [PMID 14734786].
- Found in complexes with one another: DRD2, POMC [PMID 14734786].
- Found in complexes with one another: DRD2, PPY [PMID 14734786].
- Found in complexes with one another: DRD2, PRL [PMID 14734786].
- Found in complexes with one another: DRD2, PRLH [PMID 14734786].
- Found in complexes with one another: DRD2, PYY [PMID 14734786].
- Found in complexes with one another: DRD2, SCT [PMID 14734786].
- Found in complexes with one another: DRD2, SHH [PMID 14734786].
- Found in complexes with one another: DRD2, SST [PMID 14734786].
- Found in complexes with one another: DRD2, TAC1 [PMID 14734786].
- Found in complexes with one another: DRD2, TAC3 [PMID 14734786].
- Found in complexes with one another: DRD2, TGFA [PMID 14734786].
- Found in complexes with one another: DRD2, TGFB1 [PMID 14734786].
- Found in complexes with one another: DRD2, TGFB2 [PMID 14734786].
- Found in complexes with one another: DRD2, TGFB3 [PMID 14734786].
- Found in complexes with one another: DRD2, THPO [PMID 14734786].
- Found in complexes with one another: DRD2, TNF [PMID 14734786].
- Found in complexes with one another: DRD2, TNFSF10 [PMID 14734786].
- Found in complexes with one another: DRD2, TRH [PMID 14734786].
- Found in complexes with one another: DRD2, TSHB [PMID 14734786].
- Found in complexes with one another: DRD2, TXLNA [PMID 14734786].
- Found in complexes with one another: DRD2, VEGFA [PMID 14734786].
- Found in complexes with one another: DRD2, VEGFB [PMID 14734786].
- Found in complexes with one another: DRD2, VEGFC [PMID 14734786].
- Found in complexes with one another: DRD2, VEGFD [PMID 14734786].
- Found in complexes with one another: DRD2, VIP [PMID 14734786].
- Found in complexes with one another: DRD2, WNT1 [PMID 14734786].
- Found in complexes with one another: DRD2, WNT10A [PMID 14734786].
- Found in complexes with one another: DRD2, WNT10B [PMID 14734786].
- Found in complexes with one another: DRD2, WNT11 [PMID 14734786].
- Found in complexes with one another: DRD2, WNT16 [PMID 14734786].
- Found in complexes with one another: DRD2, WNT2 [PMID 14734786].
- Found in complexes with one another: DRD2, WNT2B [PMID 14734786].
- Found in complexes with one another: DRD2, WNT3 [PMID 14734786].
- Found in complexes with one another: DRD2, WNT3A [PMID 14734786].
- Found in complexes with one another: DRD2, WNT4 [PMID 14734786].
- Found in complexes with one another: DRD2, WNT5A [PMID 14734786].
- Found in complexes with one another: DRD2, WNT5B [PMID 14734786].
- Found in complexes with one another: DRD2, WNT6 [PMID 14734786].
- Found in complexes with one another: DRD2, WNT7A [PMID 14734786].
- Found in complexes with one another: DRD2, WNT7B [PMID 14734786].
- Found in complexes with one another: DRD2, WNT8A [PMID 14734786].
- Found in complexes with one another: DRD2, WNT8B [PMID 14734786].
- Found in complexes with one another: DRD2, WNT9A [PMID 14734786].
- Found in complexes with one another: DRD2, WNT9B [PMID 14734786].
- Found in complexes with one another: DRD3, GNAI1, GNB3, GNGT2 [PMID 14734786].
- Found in complexes with one another: DRD3, GNAI2, GNB5 [PMID 14734786].
- Found in complexes with one another: AGT, DRD3 [PMID 14734786].
- Found in complexes with one another: AREG, DRD3 [PMID 14734786].
- Found in complexes with one another: AVP, DRD3 [PMID 14734786].
- Found in complexes with one another: BDNF, DRD3 [PMID 14734786].
- Found in complexes with one another: BMP10, DRD3 [PMID 14734786].
- Found in complexes with one another: BMP15, DRD3 [PMID 14734786].
- Found in complexes with one another: BMP2, DRD3 [PMID 14734786].
- Found in complexes with one another: BMP3, DRD3 [PMID 14734786].
- Found in complexes with one another: BMP4, DRD3 [PMID 14734786].
- Found in complexes with one another: BMP5, DRD3 [PMID 14734786].
- Found in complexes with one another: BMP6, DRD3 [PMID 14734786].
- Found in complexes with one another: BMP7, DRD3 [PMID 14734786].
- Found in complexes with one another: BMP8B, DRD3 [PMID 14734786].
- Found in complexes with one another: BTC, DRD3 [PMID 14734786].
- Found in complexes with one another: CALCA, DRD3 [PMID 14734786].
- Found in complexes with one another: CALCB, DRD3 [PMID 14734786].
- Found in complexes with one another: CCK, DRD3 [PMID 14734786].
- Found in complexes with one another: CD40LG, DRD3 [PMID 14734786].
- Found in complexes with one another: CD80, DRD3 [PMID 14734786].
- Found in complexes with one another: CD86, DRD3 [PMID 14734786].
- Found in complexes with one another: CGA, DRD3 [PMID 14734786].
- Found in complexes with one another: CRH, DRD3 [PMID 14734786].
- Found in complexes with one another: CSF2, DRD3 [PMID 14734786].
- Found in complexes with one another: CSF3, DRD3 [PMID 14734786].
- Found in complexes with one another: CXCL8, DRD3 [PMID 14734786].
- Found in complexes with one another: DBI, DRD3 [PMID 14734786].
- Found in complexes with one another: DHH, DRD3 [PMID 14734786].
- Found in complexes with one another: DLL1, DRD3 [PMID 14734786].
- Found in complexes with one another: DLL3, DRD3 [PMID 14734786].
- Found in complexes with one another: DLL4, DRD3 [PMID 14734786].
- Found in complexes with one another: DRD3, EDN1 [PMID 14734786].
- Found in complexes with one another: DRD3, EDN2 [PMID 14734786].
- Found in complexes with one another: DRD3, EDN3 [PMID 14734786].
- Found in complexes with one another: DRD3, EGF [PMID 14734786].
- Found in complexes with one another: DRD3, EPO [PMID 14734786].
- Found in complexes with one another: DRD3, EREG [PMID 14734786].
- Found in complexes with one another: DRD3, FASLG [PMID 14734786].
- Found in complexes with one another: DRD3, FGF1 [PMID 14734786].
- Found in complexes with one another: DRD3, FGF10 [PMID 14734786].
- Found in complexes with one another: DRD3, FGF11 [PMID 14734786].
- Found in complexes with one another: DRD3, FGF13 [PMID 14734786].
- Found in complexes with one another: DRD3, FGF14 [PMID 14734786].
- Found in complexes with one another: DRD3, FGF16 [PMID 14734786].
- Found in complexes with one another: DRD3, FGF17 [PMID 14734786].
- Found in complexes with one another: DRD3, FGF18 [PMID 14734786].
- Found in complexes with one another: DRD3, FGF19 [PMID 14734786].
- Found in complexes with one another: DRD3, FGF2 [PMID 14734786].
- Found in complexes with one another: DRD3, FGF20 [PMID 14734786].
- Found in complexes with one another: DRD3, FGF21 [PMID 14734786].
- Found in complexes with one another: DRD3, FGF22 [PMID 14734786].
- Found in complexes with one another: DRD3, FGF23 [PMID 14734786].
- Found in complexes with one another: DRD3, FGF3 [PMID 14734786].
- Found in complexes with one another: DRD3, FGF4 [PMID 14734786].
- Found in complexes with one another: DRD3, FGF5 [PMID 14734786].
- Found in complexes with one another: DRD3, FGF6 [PMID 14734786].
- Found in complexes with one another: DRD3, FGF7 [PMID 14734786].
- Found in complexes with one another: DRD3, FGF8 [PMID 14734786].
- Found in complexes with one another: DRD3, FGF9 [PMID 14734786].
- Found in complexes with one another: DRD3, FSHB [PMID 14734786].
- Found in complexes with one another: DRD3, GAL [PMID 14734786].
- Found in complexes with one another: DRD3, GAST [PMID 14734786].
- Found in complexes with one another: DRD3, GCG [PMID 14734786].
- Found in complexes with one another: DRD3, GDF10 [PMID 14734786].
- Found in complexes with one another: DRD3, GDF11 [PMID 14734786].
- Found in complexes with one another: DRD3, GDF2 [PMID 14734786].
- Found in complexes with one another: DRD3, GDF3 [PMID 14734786].
- Found in complexes with one another: DRD3, GDF5 [PMID 14734786].
- Found in complexes with one another: DRD3, GDF6 [PMID 14734786].
- Found in complexes with one another: DRD3, GDF7 [PMID 14734786].